Reaction: 2'-deoxyguanosine + hypoxanthine = guanine + 2'-deoxyinosine
Mass and charge balanced.
Compounds:
- 2'-deoxyguanosine (MNXM647; chebi:17172), C10H13N5O4, charge 0, SMILES NC1=NC2=C(N=CN2[C@H]2C[C@H](O)[C@@H](CO)O2)C(=O)N1
- hypoxanthine (MNXM732487; chebi:17368), C5H4N4O, charge 0, SMILES O=C1NC=NC2=C1NC=N2
- guanine (MNXM733114; chebi:16235), C5H5N5O, charge 0, SMILES NC1=NC2=C(N=CN2)C(=O)N1
- 2'-deoxyinosine (MNXM935; chebi:28997), C10H12N4O4, charge 0, SMILES O=C1NC=NC2=C1N=CN2[C@H]1C[C@H](O)[C@@H](CO)O1

The same reaction in each source database:
- MetaCyc: 2'-deoxyguanosine + hypoxanthine <=> 2'-deoxyinosine + guanine

Names: nucleoside deoxyribosyltransferase
EC numbers: 2.4.2.6 (nucleoside deoxyribosyltransferase)
Source identifiers: MetaCyc RXN-22627
MetaNetX MNXR199437
